Pathway: 1-deoxy-D-xylulose 5-phosphate biosynthesis
Organism: Clostridium perfringens (strain 13 / Type A)

Class: Metabolic intermediate biosynthesis

Sub-pathway: 1-deoxy-D-xylulose 5-phosphate from D-glyceraldehyde 3-phosphate and pyruvate
Step 1 of 1: 1-deoxy-D-xylulose-5-phosphate synthase, gene dxs (CPE1819), UniProt Q8XJE1, EC 2.2.1.7
  D-glyceraldehyde 3-phosphate + pyruvate + H(+) = 1-deoxy-D-xylulose 5-phosphate + CO2 [RHEA:12605]
  Cofactors: Mg(2+), thiamine diphosphate
  Evidence for the pathway: by sequence model
